MNXR107941: R03089

Reaction: H(+) + 17beta-estradiol + O2 + NADPH = 16alpha,17beta-estriol + NADP(+) + H2O
Mass and charge balanced.
EC numbers: 1.14.14.1 (unspecific monooxygenase)

The same reaction in each source database:
- BiGG ESTRr: H2O H2O + Nicotinamide adenine dinucleotide phosphate + Estriol c = H+ + Nicotinamide adenine dinucleotide phosphate - reduced + O2 O2 + Estradiol c
- KEGG R03089: Estradiol-17beta + H+ + Oxygen + NADPH <=> Estriol + NADP+ + H2O
- ModelSEED rxn02215 (R03089): NADPH + O2 + H+ + Estradiol = H2O + NADP + Estriol
- VMH ESTRr: O2 + h + Nicotinamide adenine dinucleotide phosphate - reduced + estradiol => Water + Nicotinamide adenine dinucleotide phosphate + estriol
